RHEA:24560: serine O-acetyltransferase

Enzyme classification: EC 2.3.1.30, serine O-acetyltransferase
Equation: L-serine + acetyl-CoA = O-acetyl-L-serine + CoA
Participants:
- L-serine [L-serine zwitterion]: CHEBI:33384; formula C3H7NO3, charge 0; SMILES [NH3+][C@@H](CO)C(=O)[O-]
- acetyl-CoA [acetyl-CoA(4−)]: CHEBI:57288; formula C23H34N7O17P3S, charge -4; SMILES CC(=O)SCCNC(=O)CCNC(=O)[C@H](O)C(C)(C)COP(=O)([O-])OP(=O)([O-])OC[C@H]1O[C@@H](n2cnc3c(N)ncnc32)[C@H](O)[C@@H]1OP(=O)([O-])[O-]
- O-acetyl-L-serine [O-acetyl-L-serine zwitterion]: CHEBI:58340; formula C5H9NO4, charge 0; SMILES CC(=O)OC[C@H]([NH3+])C(=O)[O-]
- CoA [coenzyme A(4−)]: CHEBI:57287; formula C21H32N7O16P3S, charge -4; SMILES CC(C)(COP(=O)([O-])OP(=O)([O-])OC[C@H]1O[C@@H](n2cnc3c(N)ncnc32)[C@H](O)[C@@H]1OP(=O)([O-])[O-])[C@@H](O)C(=O)NCCC(=O)NCCS
Reaction SMILES (left to right): [NH3+][C@@H](CO)C(=O)[O-].CC(=O)SCCNC(=O)CCNC(=O)[C@H](O)C(C)(C)COP(=O)([O-])OP(=O)([O-])OC[C@H]1O[C@@H](N2C=NC3=C2N=CN=C3N)[C@H](O)[C@@H]1OP(=O)([O-])[O-]>>CC(=O)OC[C@H]([NH3+])C(=O)[O-].CC(C)(COP(=O)([O-])OP(=O)([O-])OC[C@H]1O[C@@H](N2C=NC3=C2N=CN=C3N)[C@H](O)[C@@H]1OP(=O)([O-])[O-])[C@@H](O)C(=O)NCCC(=O)NCCS
Status: approved, chemically balanced.
Gene Ontology function: GO:0009001 L-serine O-acetyltransferase activity
Cross-references: EcoCyc SERINE-O-ACETTRAN-RXN; MetaCyc SERINE-O-ACETTRAN-RXN; KEGG R00586

Enzymes curated in Swiss-Prot (43 proteins, 34 organisms):
- Arabidopsis thaliana (Mouse-ear cress): SAT3, Serine acetyltransferase 3, mitochondrial (Q39218); SAT5, Serine acetyltransferase 5 (Q42538); SAT1, Serine acetyltransferase 1, chloroplastic (Q42588; physiological direction left-to-right; curator inference; PMID:7851429, PMID:9830017); SAT2, Serine acetyltransferase 2 (Q8S895; physiological direction left-to-right; experimental; PMID:15579666); SAT4, Serine acetyltransferase 4 (Q8W2B8; experimental; PMID:15579666)
- Bacillus subtilis (strain 168): cysE, Serine acetyltransferase (Q06750; experimental; PMID:18974048)
- Lacticaseibacillus casei (Lactobacillus casei): cysE, Serine O-acetyltransferase (A0A120HUS7; experimental; PMID:26790714)
- Lactobacillus acidophilus: metA, Serine O-acetyltransferase (A0A1D3PCK2; experimental; PMID:28581482)
- Salmonella typhimurium (strain LT2 / SGSC1412 / ATCC 700720): cysE, Serine acetyltransferase (P29847; experimental; PMID:4977445)
- Streptomyces lavendulae: dcsE, L-serine/homoserine O-acetyltransferase (D2Z028; experimental; PMID:20086163)
- Azotobacter chroococcum mcd 1: nifP, Probable serine acetyltransferase (P23145)
- Bacillus licheniformis (strain ATCC 14580 / DSM 13 / JCM 2505 / CCUG 7422 / NBRC 12200 / NCIMB 9375 / NCTC 10341 / NRRL NRS-1264 / Gibson 46): cysE, Serine acetyltransferase (Q65PC9; by similarity)
- Bacillus pumilus (strain SAFR-032): cysE, Serine acetyltransferase (A8F961; by similarity)
- Buchnera aphidicola subsp. Acyrthosiphon pisum (strain APS) (Acyrthosiphon pisum symbiotic bacterium): cysE, Serine acetyltransferase (P57162)
- Buchnera aphidicola subsp. Baizongia pistaciae (strain Bp): cysE, Serine acetyltransferase (Q89B11)
- Buchnera aphidicola subsp. Schizaphis graminum (strain Sg): cysE, Serine acetyltransferase (P32003)
- Escherichia coli (strain K12): cysE, Serine acetyltransferase (P0A9D4)
- Escherichia coli O157:H7: cysE, Serine acetyltransferase (P0A9D6)
- Escherichia coli O6:H1 (strain CFT073 / ATCC 700928 / UPEC): cysE, Serine acetyltransferase (P0A9D5)
- Haemophilus influenzae (strain ATCC 51907 / DSM 11121 / KW20 / Rd): cysE, Serine acetyltransferase (P43886)
- Helicobacter pylori (strain ATCC 700392 / 26695) (Campylobacter pylori): cysE, Serine acetyltransferase (P71405)
- Helicobacter pylori (strain J99 / ATCC 700824) (Campylobacter pylori J99): cysE, Serine acetyltransferase (Q9ZK14)
- Mycobacterium tuberculosis (strain ATCC 25618 / H37Rv): cysE, Serine acetyltransferase (P95231)
- Oryza sativa subsp. japonica (Rice): SAT5, Probable serine acetyltransferase 5 (Q0DGG8); SAT3, Probable serine acetyltransferase 3 (Q0DUI1); SAT4, Probable serine acetyltransferase 4 (Q10QH1); SAT2, Probable serine acetyltransferase 2 (Q10S58); SAT1, Probable serine acetyltransferase 1 (Q8W0E4)
- Pseudotsuga menziesii (Douglas-fir) (Abies menziesii): Probable serine acetyltransferase (P85931; by similarity)
- Schizosaccharomyces pombe (strain 972 / ATCC 24843) (Fission yeast): SPAC1039.08, Putative serine acetyltransferase (Q9US33)
- Shigella flexneri: cysE, Serine acetyltransferase (P0A9D7)
- Staphylococcus aureus (strain COL): cysE, Serine acetyltransferase (Q5HIE6)
- Staphylococcus aureus (strain MRSA252): cysE, Serine acetyltransferase (Q6GJE0)
- Staphylococcus aureus (strain MSSA476): cysE, Serine acetyltransferase (Q6GBV9)
- Staphylococcus aureus (strain MW2): cysE, Serine acetyltransferase (P67766)
- Staphylococcus aureus (strain Mu50 / ATCC 700699): cysE, Serine acetyltransferase (P67764)
- Staphylococcus aureus (strain N315): cysE, Serine acetyltransferase (P67765)
- Staphylococcus epidermidis (strain ATCC 12228 / FDA PCI 1200): cysE, Serine acetyltransferase (Q8CTU2)
- Staphylococcus epidermidis (strain ATCC 35984 / DSM 28319 / BCRC 17069 / CCUG 31568 / BM 3577 / RP62A): cysE, Serine acetyltransferase (Q5HRM4)
- Staphylococcus xylosus: cysE, Serine acetyltransferase (P77985)
- Synechococcus elongatus (strain ATCC 33912 / PCC 7942 / FACHB-805) (Anacystis nidulans R2): cysE, Serine acetyltransferase (Q56002); srpH, Serine acetyltransferase, plasmid (Q59967)
- Synechocystis sp. (strain ATCC 27184 / PCC 6803 / Kazusa): cysE, Serine acetyltransferase (P74089)

Literature: PMID:12627979, PMID:5550822, PMID:15581365, PMID:4977445, PMID:5332668, PMID:26790714
